EC 2.7.1.26: riboflavin kinase (BRENDA) (part 2 of 3)
Reaction: ATP + riboflavin = ADP + FMN

KM:
- Michaelis-Menten kinetics and modeling, cooperativity model, pre-steady-state kinetics/pre-steady-state stopped-flow kinetics and dissociation constants, overview. Isothermal titration calorimetry, and Gibbs free energy flow for the interaction of HsRFK with substrates and products. Thermodynamics modulates the ligand binding landscape of HsRFK. Cooperativity coefficients, ANP and FLV ligands cooperate in their binding to HsRFK; Homo sapiens [Anoz-Carbonell 2020]
- Michaelis-Menten model and thermodynamic profiles of recombinant wild-type and mutant enzymes, overview; Corynebacterium ammoniagenes [Serrano 2015]
- Michaelis-Menten steady-state kinetic study. While Km ATP values increase with the ADP concentration, kcat values remain constant. The high affinity for the ADP product inhibitor considerably increases the estimated error for KmATP. Association and dissociation kinetics of flavin ligands to the RFK module are measured by flavin fluorescence changes, stopped-flow kinetics. Pre-steady-state kinetic analysis of the binding of flavins to the RFK module of CaFADS, thermodynamic diagram for the RFK-ligand interactions. Adenine and flavin nucleotide ligands cooperate in their binding to the RFK module. Detailed kinetic analysis, overview; Corynebacterium ammoniagenes [Sebastian 2017]
- bi-substrate enzyme kinetics of the recombinant DELTA(1-182)CaFADS module; Corynebacterium ammoniagenes [Herguedas 2015]
- steady-state kinetic analysis of wild-type and mutant enzymes; [Candida] glabrata [Huerta 2013]
- 0.0000103 mM for riboflavin (bifunctional enzyme AtFMN/FHy); Arabidopsis thaliana [Sandoval 2005]
- 0.000021 mM for ATP (ATP in form of MgATP2-); Neurospora crassa [Rajeswari 1999]
- 0.000021 mM for ATP (pH 8.5, 30°C); Neurospora crassa [Rajeswari 1999]
- 0.00012 mM for riboflavin (pH 8.5, 30°C); Neurospora crassa [Rajeswari 1999]
- 0.0002 mM for ATP (bifunctional enzyme AtFMN/FHy); Arabidopsis thaliana [Sandoval 2005]
- 0.00032 mM for riboflavin (allosteric kinetics); Nicotiana tabacum [Giancaspero 2009]
- 0.00089 mM for riboflavin (mutant enzyme R66E, at pH 7.0 and 25°C); Corynebacterium ammoniagenes [Serrano 2015]
- 0.00089 mM for riboflavin (pH 7.0, 25°C, recombinant mutant R66E); Corynebacterium ammoniagenes [Serrano 2015]
- 0.0017 mM for riboflavin (mutant enzyme N125A, in 20 mM PIPES, 0.8 mM MgCl2, pH 7.0, at 37°C); Corynebacterium ammoniagenes [Serrano 2012]
- 0.0021 mM for riboflavin (apparent value, mutant enzyme N210D, at 37°C in 20 mM PIPES pH 7.0, 0.8 mM MgCl2); Corynebacterium ammoniagenes [Serrano 2013]
- 0.0025 mM for riboflavin (pH 7.0, 25°C, recombinant enzyme); Homo sapiens [Anoz-Carbonell 2020]
- 0.0041 mM for riboflavin (apparent value, mutant enzyme E268D, at 37°C in 20 mM PIPES pH 7.0, 0.8 mM MgCl2); Corynebacterium ammoniagenes [Serrano 2013]
- 0.0045 mM for riboflavin (mutant enzyme H31A, in 20 mM PIPES, 0.8 mM MgCl2, pH 7.0, at 37°C); Corynebacterium ammoniagenes [Serrano 2012]
- 0.0047 mM for riboflavin; Megasphaera elsdenii [Mayhew 1980]
- 0.0047 mM for riboflavin (pH 7.2, 37°C); Megasphaera elsdenii [Mayhew 1977]
- 0.005 mM for ATP (ATP in form of MgATP2-); Corynebacterium ammoniagenes [Manstein 1986]
- 0.0056 mM for riboflavin (mutant enzyme S164D, in 20 mM PIPES, 0.8 mM MgCl2, pH 7.0, at 37°C); Corynebacterium ammoniagenes [Serrano 2012]
- 0.0065 mM for ATP; Bacillus subtilis [Kearny 1979]
- 0.0069 mM for riboflavin (pH 7.0, 25°C, recombinant RFK activity of the RFK module, Lineweaver-Burk equation kinetics); Corynebacterium ammoniagenes [Sebastian 2017]
- 0.0077 mM for riboflavin (mutant enzyme T165D, in 20 mM PIPES, 0.8 mM MgCl2, pH 7.0, at 37°C); Corynebacterium ammoniagenes [Serrano 2012]
- 0.0083 mM for ATP (pH 7.0, 25°C); Bos taurus [Cho 2000]
- 0.0088 mM for riboflavin (mutant enzyme S164A, in 20 mM PIPES, 0.8 mM MgCl2, pH 7.0, at 37°C); Corynebacterium ammoniagenes [Serrano 2012]
- 0.01 mM for ATP (mutant enzyme S164D, in 20 mM PIPES, 0.8 mM MgCl2, pH 7.0, at 37°C); Corynebacterium ammoniagenes [Serrano 2012]
- 0.01 mM for riboflavin; Megasphaera elsdenii [Mayhew 1980]
- 0.01 mM for riboflavin (mutant enzyme T165A, in 20 mM PIPES, 0.8 mM MgCl2, pH 7.0, at 37°C); Corynebacterium ammoniagenes [Serrano 2012]
- 0.01 mM for riboflavin (pH 7.0, 25°C, recombinant RFK activity of the RFK module, Michaelis-Menten kinetics); Corynebacterium ammoniagenes [Sebastian 2017]
- 0.01 mM for riboflavin (pH 7.2, 37°C); Megasphaera elsdenii [Mayhew 1977]
- 0.01 mM for riboflavin (pH 8.0, 37°C); Rattus norvegicus [Merrill 1980, Merrill 1979]
- 0.011 mM for ATP (mutant enzyme R161D, in 20 mM PIPES, 0.8 mM MgCl2, pH 7.0, at 37°C); Corynebacterium ammoniagenes [Serrano 2012]
- 0.011 mM for ATP (mutant enzyme T165D, in 20 mM PIPES, 0.8 mM MgCl2, pH 7.0, at 37°C); Corynebacterium ammoniagenes [Serrano 2012]
- 0.011 mM for riboflavin; Rattus norvegicus [Yamada 1990]
- 0.0117 mM for riboflavin (pH 7.0, 25°C, recombinant wild-type enzyme); Corynebacterium ammoniagenes [Serrano 2015]
- 0.0117 mM for riboflavin (wild type enzyme, at pH 7.0 and 25°C); Corynebacterium ammoniagenes [Serrano 2015]
- 0.012 mM for ATP (mutant enzyme H28D, in 20 mM PIPES, 0.8 mM MgCl2, pH 7.0, at 37°C); Corynebacterium ammoniagenes [Serrano 2012]
- 0.012 mM for ATP (mutant enzyme R161A, in 20 mM PIPES, 0.8 mM MgCl2, pH 7.0, at 37°C); Corynebacterium ammoniagenes [Serrano 2012]
- 0.012 mM for ATP (mutant enzyme S164A, in 20 mM PIPES, 0.8 mM MgCl2, pH 7.0, at 37°C); Corynebacterium ammoniagenes [Serrano 2012]
- 0.012 mM for ATP (mutant enzyme T165A, in 20 mM PIPES, 0.8 mM MgCl2, pH 7.0, at 37°C); Corynebacterium ammoniagenes [Serrano 2012]
- 0.012 mM for riboflavin (mutant enzyme R161A, in 20 mM PIPES, 0.8 mM MgCl2, pH 7.0, at 37°C); Corynebacterium ammoniagenes [Serrano 2012]
- 0.013 mM for riboflavin (apparent value, wild type enzyme, at 37°C in 20 mM PIPES pH 7.0, 0.8 mM MgCl2); Corynebacterium ammoniagenes [Serrano 2013]
- 0.013 mM for riboflavin (mutant enzyme R161D, in 20 mM PIPES, 0.8 mM MgCl2, pH 7.0, at 37°C); Corynebacterium ammoniagenes [Serrano 2012]
- 0.013 mM for riboflavin (wild type enzyme, in 20 mM PIPES, 0.8 mM MgCl2, pH 7.0, at 37°C); Corynebacterium ammoniagenes [Serrano 2012]
- 0.0137 mM for ATP (apparent value, wild type enzyme, at 37°C in 20 mM PIPES pH 7.0, 0.8 mM MgCl2); Corynebacterium ammoniagenes [Serrano 2013]
- 0.014 mM for ATP (mutant enzyme H28A, in 20 mM PIPES, 0.8 mM MgCl2, pH 7.0, at 37°C); Corynebacterium ammoniagenes [Serrano 2012]
- 0.014 mM for ATP (mutant enzyme H31A, in 20 mM PIPES, 0.8 mM MgCl2, pH 7.0, at 37°C); Corynebacterium ammoniagenes [Serrano 2012]
- 0.014 mM for ATP (wild type enzyme, in 20 mM PIPES, 0.8 mM MgCl2, pH 7.0, at 37°C); Corynebacterium ammoniagenes [Serrano 2012]
- 0.0153 mM for riboflavin (pH 7.0, 25°C); Bos taurus [Cho 2000]
- 0.016 mM for riboflavin (mutant enzyme N125D, in 20 mM PIPES, 0.8 mM MgCl2, pH 7.0, at 37°C); Corynebacterium ammoniagenes [Serrano 2012]
- 0.0176 mM for ATP (apparent value, mutant enzyme E268D, at 37°C in 20 mM PIPES pH 7.0, 0.8 mM MgCl2); Corynebacterium ammoniagenes [Serrano 2013]
- 0.0215 mM for ATP (mutant enzyme R66E, at pH 7.0 and 25°C); Corynebacterium ammoniagenes [Serrano 2015]
- 0.0215 mM for ATP (pH 7.0, 25°C, recombinant mutant R66E); Corynebacterium ammoniagenes [Serrano 2015]
- 0.023 mM for riboflavin (mutant enzyme H28A, in 20 mM PIPES, 0.8 mM MgCl2, pH 7.0, at 37°C); Corynebacterium ammoniagenes [Serrano 2012]
- 0.024 mM for ATP (mutant enzyme N125A, in 20 mM PIPES, 0.8 mM MgCl2, pH 7.0, at 37°C); Corynebacterium ammoniagenes [Serrano 2012]
- 0.025 mM for riboflavin (mutant enzyme H28D, in 20 mM PIPES, 0.8 mM MgCl2, pH 7.0, at 37°C); Corynebacterium ammoniagenes [Serrano 2012]
- 0.0282 mM for ATP (pH 7.0, 25°C, recombinant wild-type enzyme); Corynebacterium ammoniagenes [Serrano 2015]
- 0.0282 mM for ATP (wild type enzyme, at pH 7.0 and 25°C); Corynebacterium ammoniagenes [Serrano 2015]
- 0.03 mM for ATP (pH 7.0, 25°C, recombinant enzyme); Homo sapiens [Anoz-Carbonell 2020]
- 0.03 mM for roseoflavin (37°C); Bacillus subtilis, Streptomyces davaonensis [Grill 2008]
- 0.035 mM for ATP (mutant enzyme N125D, in 20 mM PIPES, 0.8 mM MgCl2, pH 7.0, at 37°C); Corynebacterium ammoniagenes [Serrano 2012]
- 0.04 mM for ATP (pH 7.0, 25°C, recombinant RFK activity of the RFK module, Lineweaver-Burk equation kinetics); Corynebacterium ammoniagenes [Sebastian 2017]
- 0.04 mM for riboflavin (37°C); Streptomyces davaonensis [Grill 2008]
- 0.0453 mM for ATP (apparent value, mutant enzyme N210D, at 37°C in 20 mM PIPES pH 7.0, 0.8 mM MgCl2); Corynebacterium ammoniagenes [Serrano 2013]
- 0.055 mM for riboflavin (37°C); Bacillus subtilis [Grill 2008]
- 0.06 mM for ATP (pH 7.0, 25°C, recombinant RFK activity of the RFK module, Michaelis-Menten kinetics); Corynebacterium ammoniagenes [Sebastian 2017]
- 0.087 mM for ATP (pH 7.0, 25°C, recombinant mutant R66A); Corynebacterium ammoniagenes [Serrano 2015]
- 0.112 mM for ATP (pH 8, 37°C); Bacillus subtilis [Solovieva 2003]
- 0.18 mM for riboflavin (pH 8, 37°C); Bacillus subtilis [Solovieva 2003]
- 0.2 mM for ATP (pH 8, 37°C); Rattus norvegicus [Merrill 1979]
- 4.55 mM for ATP; Rattus norvegicus [Bandyopadhyay 1997b]

kcat:
- 0.042 s-1 for ATP (apparent value, mutant enzyme N210D, at 37°C in 20 mM PIPES pH 7.0, 0.8 mM MgCl2); Corynebacterium ammoniagenes [Serrano 2013]
- 0.045 s-1 for riboflavin (apparent value, mutant enzyme E268D, at 37°C in 20 mM PIPES pH 7.0, 0.8 mM MgCl2); Corynebacterium ammoniagenes [Serrano 2013]
- 0.07 s-1 for ATP (apparent value, mutant enzyme E268D, at 37°C in 20 mM PIPES pH 7.0, 0.8 mM MgCl2); Corynebacterium ammoniagenes [Serrano 2013]
- 0.085 s-1 for riboflavin (apparent value, mutant enzyme N210D, at 37°C in 20 mM PIPES pH 7.0, 0.8 mM MgCl2); Corynebacterium ammoniagenes [Serrano 2013]
- 0.1 s-1 for ATP (pH 8.5, 30°C); Neurospora crassa [Rajeswari 1999]
- 0.1 s-1 for riboflavin (pH 8.5, 30°C); Neurospora crassa [Rajeswari 1999]
- 0.3 s-1 for riboflavin (37°C); Streptomyces davaonensis [Grill 2008]
- 0.4 s-1 for ATP (mutant enzyme R66E, at pH 7.0 and 25°C); Corynebacterium ammoniagenes [Serrano 2015]
- 0.4 s-1 for roseoflavin (37°C); Bacillus subtilis [Grill 2008]
- 0.5 s-1 for ATP (pH 7.0, 25°C, recombinant mutant R66A); Corynebacterium ammoniagenes [Serrano 2015]
- 0.5 s-1 for riboflavin (pH 7.0, 25°C, recombinant mutant R66A); Corynebacterium ammoniagenes [Serrano 2015]
- 0.5 s-1 for roseoflavin (37°C); Streptomyces davaonensis [Grill 2008]
- 0.7 s-1 for ATP (pH 7.0, 25°C, recombinant mutant R66E); Corynebacterium ammoniagenes [Serrano 2015]
- 0.7 s-1 for riboflavin (37°C); Bacillus subtilis [Grill 2008]
- 0.7 s-1 for riboflavin (mutant enzyme R66E, at pH 7.0 and 25°C); Corynebacterium ammoniagenes [Serrano 2015]
- 0.7 s-1 for riboflavin (pH 7.0, 25°C, recombinant mutant R66E); Corynebacterium ammoniagenes [Serrano 2015]
- 0.75 s-1 for ATP (mutant enzyme H28A, in 20 mM PIPES, 0.8 mM MgCl2, pH 7.0, at 37°C); Corynebacterium ammoniagenes [Serrano 2012]
- 0.75 s-1 for ATP (mutant enzyme T165D, in 20 mM PIPES, 0.8 mM MgCl2, pH 7.0, at 37°C); Corynebacterium ammoniagenes [Serrano 2012]
- 0.77 s-1 for ATP (mutant enzyme N125A, in 20 mM PIPES, 0.8 mM MgCl2, pH 7.0, at 37°C); Corynebacterium ammoniagenes [Serrano 2012]
- 0.92 s-1 for ATP (mutant enzyme H28D, in 20 mM PIPES, 0.8 mM MgCl2, pH 7.0, at 37°C); Corynebacterium ammoniagenes [Serrano 2012]
- 0.92 s-1 for ATP (mutant enzyme S164D, in 20 mM PIPES, 0.8 mM MgCl2, pH 7.0, at 37°C); Corynebacterium ammoniagenes [Serrano 2012]
- 0.97 s-1 for ATP (mutant enzyme H31A, in 20 mM PIPES, 0.8 mM MgCl2, pH 7.0, at 37°C); Corynebacterium ammoniagenes [Serrano 2012]
- 0.98 s-1 for ATP (mutant enzyme S164A, in 20 mM PIPES, 0.8 mM MgCl2, pH 7.0, at 37°C); Corynebacterium ammoniagenes [Serrano 2012]
- 1.08 s-1 for ATP (mutant enzyme R161A, in 20 mM PIPES, 0.8 mM MgCl2, pH 7.0, at 37°C); Corynebacterium ammoniagenes [Serrano 2012]
- 1.1 s-1 for ATP (mutant enzyme T165A, in 20 mM PIPES, 0.8 mM MgCl2, pH 7.0, at 37°C); Corynebacterium ammoniagenes [Serrano 2012]
- 1.13 s-1 for ATP (apparent value, wild type enzyme, at 37°C in 20 mM PIPES pH 7.0, 0.8 mM MgCl2); Corynebacterium ammoniagenes [Serrano 2013]
- 1.13 s-1 for ATP (mutant enzyme R161D, in 20 mM PIPES, 0.8 mM MgCl2, pH 7.0, at 37°C); Corynebacterium ammoniagenes [Serrano 2012]
- 1.13 s-1 for ATP (wild type enzyme, in 20 mM PIPES, 0.8 mM MgCl2, pH 7.0, at 37°C); Corynebacterium ammoniagenes [Serrano 2012]
- 1.33 s-1 for ATP (mutant enzyme N125D, in 20 mM PIPES, 0.8 mM MgCl2, pH 7.0, at 37°C); Corynebacterium ammoniagenes [Serrano 2012]
- 1.7 s-1 for ATP (pH 7.0, 25°C, recombinant enzyme); Homo sapiens [Anoz-Carbonell 2020]
- 1.7 s-1 for riboflavin (pH 7.0, 25°C, recombinant enzyme); Homo sapiens [Anoz-Carbonell 2020]
- 1.85 s-1 for riboflavin (mutant enzyme N125A, in 20 mM PIPES, 0.8 mM MgCl2, pH 7.0, at 37°C); Corynebacterium ammoniagenes [Serrano 2012]
- 2.17 s-1 for ATP (pH 7.0, 25°C, recombinant RFK activity of the RFK module, Lineweaver-Burk equation kinetics); Corynebacterium ammoniagenes [Sebastian 2017]
- 2.6 s-1 for ATP (wild type enzyme, at pH 7.0 and 25°C); Corynebacterium ammoniagenes [Serrano 2015]
- 2.67 s-1 for ATP (pH 7.0, 25°C, recombinant RFK activity of the RFK module, Michaelis-Menten kinetics); Corynebacterium ammoniagenes [Sebastian 2017]
- 2.82 s-1 for riboflavin (mutant enzyme H31A, in 20 mM PIPES, 0.8 mM MgCl2, pH 7.0, at 37°C); Corynebacterium ammoniagenes [Serrano 2012]
- 2.85 s-1 for riboflavin (mutant enzyme T165A, in 20 mM PIPES, 0.8 mM MgCl2, pH 7.0, at 37°C); Corynebacterium ammoniagenes [Serrano 2012]
- 3 s-1 for riboflavin (mutant enzyme T165D, in 20 mM PIPES, 0.8 mM MgCl2, pH 7.0, at 37°C); Corynebacterium ammoniagenes [Serrano 2012]
- 3.08 s-1 for riboflavin (mutant enzyme S164D, in 20 mM PIPES, 0.8 mM MgCl2, pH 7.0, at 37°C); Corynebacterium ammoniagenes [Serrano 2012]
- 4.32 s-1 for riboflavin (mutant enzyme S164A, in 20 mM PIPES, 0.8 mM MgCl2, pH 7.0, at 37°C); Corynebacterium ammoniagenes [Serrano 2012]
- 4.78 s-1 for riboflavin (mutant enzyme H28D, in 20 mM PIPES, 0.8 mM MgCl2, pH 7.0, at 37°C); Corynebacterium ammoniagenes [Serrano 2012]
- 5 s-1 for riboflavin (apparent value, wild type enzyme, at 37°C in 20 mM PIPES pH 7.0, 0.8 mM MgCl2); Corynebacterium ammoniagenes [Serrano 2013]
- 5 s-1 for riboflavin (mutant enzyme R161A, in 20 mM PIPES, 0.8 mM MgCl2, pH 7.0, at 37°C); Corynebacterium ammoniagenes [Serrano 2012]
- 5 s-1 for riboflavin (mutant enzyme R161D, in 20 mM PIPES, 0.8 mM MgCl2, pH 7.0, at 37°C); Corynebacterium ammoniagenes [Serrano 2012]
- 5.02 s-1 for riboflavin (wild type enzyme, in 20 mM PIPES, 0.8 mM MgCl2, pH 7.0, at 37°C); Corynebacterium ammoniagenes [Serrano 2012]
- 5.33 s-1 for riboflavin (pH 7.0, 25°C, recombinant RFK activity of the RFK module, Lineweaver-Burk equation kinetics); Corynebacterium ammoniagenes [Sebastian 2017]
- 6.8 s-1 for ATP (pH 7.0, 25°C, recombinant wild-type enzyme); Corynebacterium ammoniagenes [Serrano 2015]
- 6.8 s-1 for riboflavin (pH 7.0, 25°C, recombinant wild-type enzyme); Corynebacterium ammoniagenes [Serrano 2015]
- 6.8 s-1 for riboflavin (wild type enzyme, at pH 7.0 and 25°C); Corynebacterium ammoniagenes [Serrano 2015]
- 6.92 s-1 for riboflavin (mutant enzyme N125D, in 20 mM PIPES, 0.8 mM MgCl2, pH 7.0, at 37°C); Corynebacterium ammoniagenes [Serrano 2012]
- 7.12 s-1 for riboflavin (mutant enzyme H28A, in 20 mM PIPES, 0.8 mM MgCl2, pH 7.0, at 37°C); Corynebacterium ammoniagenes [Serrano 2012]
- 7.33 s-1 for riboflavin (pH 7.0, 25°C, recombinant RFK activity of the RFK module, Michaelis-Menten kinetics); Corynebacterium ammoniagenes [Sebastian 2017]

kcat/KM:
- 0.0758 mM-1 s-1 for riboflavin (pH 7.0, 25°C, recombinant mutant R66E); Corynebacterium ammoniagenes [Serrano 2015]
- 0.142 mM-1 s-1 for riboflavin (pH 7.0, 25°C, recombinant mutant R66A); Corynebacterium ammoniagenes [Serrano 2015]
- 0.83 mM-1 s-1 for ATP (apparent value, mutant enzyme N210D, at 37°C in 20 mM PIPES pH 7.0, 0.8 mM MgCl2); Corynebacterium ammoniagenes [Serrano 2013]
- 10.83 mM-1 s-1 for riboflavin (apparent value, mutant enzyme E268D, at 37°C in 20 mM PIPES pH 7.0, 0.8 mM MgCl2); Corynebacterium ammoniagenes [Serrano 2013]
- 101.7 mM-1 s-1 for ATP (mutant enzyme R161D, in 20 mM PIPES, 0.8 mM MgCl2, pH 7.0, at 37°C); Corynebacterium ammoniagenes [Serrano 2012]
- 1083 mM-1 s-1 for riboflavin (mutant enzyme N125A, in 20 mM PIPES, 0.8 mM MgCl2, pH 7.0, at 37°C); Corynebacterium ammoniagenes [Serrano 2012]
- 18.3 mM-1 s-1 for ATP (mutant enzyme R66E, at pH 7.0 and 25°C); Corynebacterium ammoniagenes [Serrano 2015]
- 200 mM-1 s-1 for riboflavin (mutant enzyme H28D, in 20 mM PIPES, 0.8 mM MgCl2, pH 7.0, at 37°C); Corynebacterium ammoniagenes [Serrano 2012]
- 283 mM-1 s-1 for riboflavin (mutant enzyme T165A, in 20 mM PIPES, 0.8 mM MgCl2, pH 7.0, at 37°C); Corynebacterium ammoniagenes [Serrano 2012]
- 3.83 mM-1 s-1 for ATP (apparent value, mutant enzyme E268D, at 37°C in 20 mM PIPES pH 7.0, 0.8 mM MgCl2); Corynebacterium ammoniagenes [Serrano 2013]
- 300 mM-1 s-1 for riboflavin (mutant enzyme H28A, in 20 mM PIPES, 0.8 mM MgCl2, pH 7.0, at 37°C); Corynebacterium ammoniagenes [Serrano 2012]
- 31.7 mM-1 s-1 for ATP (mutant enzyme N125A, in 20 mM PIPES, 0.8 mM MgCl2, pH 7.0, at 37°C); Corynebacterium ammoniagenes [Serrano 2012]
- 38.3 mM-1 s-1 for ATP (mutant enzyme N125D, in 20 mM PIPES, 0.8 mM MgCl2, pH 7.0, at 37°C); Corynebacterium ammoniagenes [Serrano 2012]
- 383 mM-1 s-1 for riboflavin (mutant enzyme R161D, in 20 mM PIPES, 0.8 mM MgCl2, pH 7.0, at 37°C); Corynebacterium ammoniagenes [Serrano 2012]
- 383 mM-1 s-1 for riboflavin (mutant enzyme T165D, in 20 mM PIPES, 0.8 mM MgCl2, pH 7.0, at 37°C); Corynebacterium ammoniagenes [Serrano 2012]
- 383 mM-1 s-1 for riboflavin (wild type enzyme, in 20 mM PIPES, 0.8 mM MgCl2, pH 7.0, at 37°C); Corynebacterium ammoniagenes [Serrano 2012]
- 386 mM-1 s-1 for riboflavin (apparent value, wild type enzyme, at 37°C in 20 mM PIPES pH 7.0, 0.8 mM MgCl2); Corynebacterium ammoniagenes [Serrano 2013]
- 40.3 mM-1 s-1 for riboflavin (apparent value, mutant enzyme N210D, at 37°C in 20 mM PIPES pH 7.0, 0.8 mM MgCl2); Corynebacterium ammoniagenes [Serrano 2013]
- 417 mM-1 s-1 for riboflavin (mutant enzyme R161A, in 20 mM PIPES, 0.8 mM MgCl2, pH 7.0, at 37°C); Corynebacterium ammoniagenes [Serrano 2012]
- 433 mM-1 s-1 for riboflavin (mutant enzyme N125D, in 20 mM PIPES, 0.8 mM MgCl2, pH 7.0, at 37°C); Corynebacterium ammoniagenes [Serrano 2012]
- 44.5 mM-1 s-1 for ATP (pH 7.0, 25°C, recombinant RFK activity of the RFK module, Michaelis-Menten kinetics); Corynebacterium ammoniagenes [Sebastian 2017]
- 483 mM-1 s-1 for riboflavin (mutant enzyme S164A, in 20 mM PIPES, 0.8 mM MgCl2, pH 7.0, at 37°C); Corynebacterium ammoniagenes [Serrano 2012]
- 51.7 mM-1 s-1 for ATP (mutant enzyme H28A, in 20 mM PIPES, 0.8 mM MgCl2, pH 7.0, at 37°C); Corynebacterium ammoniagenes [Serrano 2012]
- 54.25 mM-1 s-1 for ATP (pH 7.0, 25°C, recombinant RFK activity of the RFK module, Lineweaver-Burk equation kinetics); Corynebacterium ammoniagenes [Sebastian 2017]
- 550 mM-1 s-1 for riboflavin (mutant enzyme S164D, in 20 mM PIPES, 0.8 mM MgCl2, pH 7.0, at 37°C); Corynebacterium ammoniagenes [Serrano 2012]
- 56.67 mM-1 s-1 for ATP (pH 7.0, 25°C, recombinant enzyme); Homo sapiens [Anoz-Carbonell 2020]
- 581.7 mM-1 s-1 for riboflavin (pH 7.0, 25°C, recombinant wild-type enzyme); Corynebacterium ammoniagenes [Serrano 2015]
- 582 mM-1 s-1 for ATP (wild type enzyme, at pH 7.0 and 25°C); Corynebacterium ammoniagenes [Serrano 2015]
- 617 mM-1 s-1 for riboflavin (mutant enzyme H31A, in 20 mM PIPES, 0.8 mM MgCl2, pH 7.0, at 37°C); Corynebacterium ammoniagenes [Serrano 2012]
- 68.3 mM-1 s-1 for ATP (mutant enzyme T165D, in 20 mM PIPES, 0.8 mM MgCl2, pH 7.0, at 37°C); Corynebacterium ammoniagenes [Serrano 2012]
- 680 mM-1 s-1 for riboflavin (pH 7.0, 25°C, recombinant enzyme); Homo sapiens [Anoz-Carbonell 2020]
- 71.7 mM-1 s-1 for ATP (mutant enzyme H31A, in 20 mM PIPES, 0.8 mM MgCl2, pH 7.0, at 37°C); Corynebacterium ammoniagenes [Serrano 2012]
- 733 mM-1 s-1 for riboflavin (pH 7.0, 25°C, recombinant RFK activity of the RFK module, Michaelis-Menten kinetics); Corynebacterium ammoniagenes [Sebastian 2017]
- 772.5 mM-1 s-1 for riboflavin (pH 7.0, 25°C, recombinant RFK activity of the RFK module, Lineweaver-Burk equation kinetics); Corynebacterium ammoniagenes [Sebastian 2017]
- 78.3 mM-1 s-1 for ATP (mutant enzyme H28D, in 20 mM PIPES, 0.8 mM MgCl2, pH 7.0, at 37°C); Corynebacterium ammoniagenes [Serrano 2012]
- 788 mM-1 s-1 for riboflavin (mutant enzyme R66E, at pH 7.0 and 25°C); Corynebacterium ammoniagenes [Serrano 2015]
- 788.3 mM-1 s-1 for ATP (pH 7.0, 25°C, recombinant mutant R66E); Corynebacterium ammoniagenes [Serrano 2015]
- 81.7 mM-1 s-1 for ATP (wild type enzyme, in 20 mM PIPES, 0.8 mM MgCl2, pH 7.0, at 37°C); Corynebacterium ammoniagenes [Serrano 2012]
- 82.17 mM-1 s-1 for ATP (apparent value, wild type enzyme, at 37°C in 20 mM PIPES pH 7.0, 0.8 mM MgCl2); Corynebacterium ammoniagenes [Serrano 2013]
- 83.3 mM-1 s-1 for ATP (mutant enzyme S164A, in 20 mM PIPES, 0.8 mM MgCl2, pH 7.0, at 37°C); Corynebacterium ammoniagenes [Serrano 2012]
- 88.3 mM-1 s-1 for ATP (mutant enzyme S164D, in 20 mM PIPES, 0.8 mM MgCl2, pH 7.0, at 37°C); Corynebacterium ammoniagenes [Serrano 2012]
- 90 mM-1 s-1 for ATP (mutant enzyme T165A, in 20 mM PIPES, 0.8 mM MgCl2, pH 7.0, at 37°C); Corynebacterium ammoniagenes [Serrano 2012]
- 91.6 mM-1 s-1 for ATP (pH 7.0, 25°C, recombinant wild-type enzyme); Corynebacterium ammoniagenes [Serrano 2015]
- 91.7 mM-1 s-1 for riboflavin (wild type enzyme, at pH 7.0 and 25°C); Corynebacterium ammoniagenes [Serrano 2015]
- 93.3 mM-1 s-1 for ATP (mutant enzyme R161A, in 20 mM PIPES, 0.8 mM MgCl2, pH 7.0, at 37°C); Corynebacterium ammoniagenes [Serrano 2012]

Specific activity:
- bioluminescent assay; Bos taurus [Cho 2000]
- 0.00023 µmol/min/mg; Rattus norvegicus [Bandyopadhyay 1997a]
- 0.0083 µmol/min/mg; Megasphaera elsdenii [Mayhew 1980]
- 0.0083 µmol/min/mg (continuous fluorometric assay); Megasphaera elsdenii [Mayhew 1977]
- 0.0129 µmol/min/mg; Bacillus subtilis [Kearny 1979]
- 0.165 µmol/min/mg; Rattus norvegicus [Merrill 1980]
- 0.322 µmol/min/mg; Vigna radiata var. radiata [Sobhanaditya 1981]
- 0.79 µmol/min/mg; Rattus norvegicus [Kasai 1990]
- 2.95 µmol/min/mg; Neurospora crassa [Rajeswari 1999]

Function:
- adenine and flavin nucleotide ligands cooperate in their binding to the RFK module; Corynebacterium ammoniagenes [Sebastian 2017]
- molecular dynamics simulations of riboflavin kinase domain bound to FMN, ADP, and Mg2+, structure-function analysis, flavin-binding site structure in the RFK module of CaFADS, overview; Corynebacterium ammoniagenes [Herguedas 2015]
- molecular dynamics simulations, structure-function analysis; Homo sapiens [Anoz-Carbonell 2020]
- residue E268 is the catalytic base of the kinase reaction. The salt bridge between E268 at the RFK site and R66 at the FMNAT-module is important for the riboflavinkinase activity. Cross-talk between the RFK- and FMNAT-modules of neighboring protomers in the CaFADS enzyme, and participation of R66 in the modulation of the geometry of the RFK active site during catalysis; Corynebacterium ammoniagenes [Serrano 2015]
- evolution (different organisms, different regulatory strategies of RFKs, overview); Homo sapiens [Anoz-Carbonell 2020]
- evolution (eukaryotic FMNAT is related to phosphoadenosine phosphosulfate (PAPS) reductase family proteins and contains a core domain with a modified Rossman-fold topology and a C-terminal extension); [Candida] glabrata [Huerta 2013]
- evolution (whereas the N-terminal module of FADS lacks structural homology to eukaryotic FMNATs, the kinase module is homologous to monofunctional RFKs); Corynebacterium ammoniagenes [Herguedas 2015]
- malfunction (enzyme RFK downregulation alters expression profiles of clock-controlled metabolic-genes and destroys flavins protection on stroke treatments, while its activity reduction links to protein-energy malnutrition and thyroid hormones decrease); Homo sapiens [Anoz-Carbonell 2020]
- metabolism (biosynthesis of FMN and FAD from riboflavin (RF) involves two reactions: RF is first phosphorylated to FMN in an ATP-Mg2+-dependent reaction carried out by an ATP:riboflavin kinase (RFK), and then an FMN:ATP adenylyltransferase (FMNAT) transfers the adenylyl group from a second ATP molecule to FMN to yield FAD. In eukaryotes, these reactions are preferentially performed by two independent monofunctional enzymes, but in most prokaryotes, the two reactions are sequentially catalyzed by a bifunctional enzyme known as prokaryotic type I FAD synthetase (FADS). These bifunctional proteins are organized in two nearly independent modules with each one catalyzing one of the two activities); Corynebacterium ammoniagenes [Sebastian 2017]
- physiological function (Enzymes known as bifunctional and bimodular prokaryotic type-I FAD synthetase (FADS) exhibit ATP:riboflavin kinase (RFK) and FMN:ATP adenylyltransferase (FMNAT) activities in their C-terminal and N-terminal modules, respectively, and produce flavin mononucleotide (FMN) and flavin adenine dinucleotide (FAD). These act as cofactors of a plethora of flavoproteins in all organisms. Kinetics and thermodynamics of the protein-ligand interactions of riboflavin kinase activity of FAD synthetase from Corynebacterium ammoniagenes, overview. FMN synthesis is a key process that requires tight regulation. FMN production by CaFADS is highly regulated by substrate and product inhibition of its RFK activity to avoid overproduction even though the RF substrate might transiently increases in the media, where usually the amount of RF is considerably lower than that of FMN and particularly of FAD (either free or as part of flavoproteins)); Corynebacterium ammoniagenes [Sebastian 2017]
- physiological function (flavocoenzymes, including flavin mononucleotide (FMN) and flavin adenine dinucleotide (FAD), are versatile redox cofactors involved in many fundamental cellular processes in all living organisms. FAD is synthesized from riboflavin obtained from the diet via two enzymatic steps catalyzed by riboflavin kinase (RFK, EC 2.7.1.26) and essential FMN adenylyltransferase (FMNAT,EC 2.7.7.2). Phosphorylation of riboflavin by RFK is crucial for specific absorption of the vitamin and is the physiologically rate-limiting step in the biosynthesis of flavocoenzymes, whereas product (FAD) feedback inhibition is observed for mammalian FMNAT, suggesting that biosynthesis of FAD is also regulated at the FMNAT reaction step); [Candida] glabrata [Huerta 2013]
- physiological function (human riboflavin kinase is an essential enzyme that catalyzes the biosynthesis of the flavin mononucleotide (FMN) cofactor using riboflavin (RF, vitamin B2) and ATP as substrates. Human riboflavin kinase (HsRFK) catalyzes vitamin B2 (riboflavin) phosphorylation to flavin mononucleotide (FMN), obligatory step in flavin cofactor synthesis. HsRFK expression is related to protection from oxidative stress, amyloid-beta toxicity, and some malignant cancers progression. HsRFK is also predicted as involved in a protein-protein association network that at the system level affects to different cellular processes); Homo sapiens [Anoz-Carbonell 2020]
- physiological function (riboflavin kinase is a TNF-receptor-1 binding protein that couples TNF-receptor-1 to NADPH oxidase); Mus musculus, Homo sapiens [Yazdanpanah 2009]
- physiological function (the enzyme plays a critical role in the KD548-Fc-mediated reactive oxygen species accumulation and downstream signaling. The enzyme is essential in recruiting Nox1 to death receptor4/5); Homo sapiens [Park 2012]
- physiological function (the essential cofactors of flavoproteins and flavoenzymes, flavin mononucleotide (FMN) and flavin adenine dinucleotide (FAD), are synthesized from riboflavin in two sequential reactions: riboflavin phosphorylation is catalysed by an ATP-riboflavin kinase (RFK, EC 2.7.1.26) to produce FMN, which can be then converted to FAD by an FMN:ATP adenylyltranferase (FMNAT, EC 2.7.7.2). Bacteria contain a single bifunctional polypeptide called FAD synthetase (FADS)); Corynebacterium ammoniagenes [Herguedas 2015]

References:
[Yamada 1990] Yamada, Y.; Merrill, A.; McCormick, D.N. Probable reaction mechanisms of flavokinase and FAD synthetase from rat liver (1990), Arch. Biochem. Biophys., 278, 125-130.
[Kasai 1990] Kasai, S.; Nakano, H.; Maeda, K.; Matsui, K. Purification, properties, and function of flavokinase from rat intestinal mucosa (1990), J. Biochem., 107, 298-303.
[Merrill 1980] Merrill, A.H.; McCormick, D.B. Affinity chromatographic purification and properties of flavokinase (ATP:riboflavin 5-phosphotransferase) from rat liver (1980), J. Biol. Chem., 255, 1335-1338.
[Mayhew 1980] Mayhew, S.G.; Wassink, J.H. Continuous fluorescence assay, partial purification and properties of flavokinase from Megasphaera elsdenii (1980), Methods Enzymol., 66, 323-327.
[Mayhew 1977] Mayhew, S.G.; Wassink, J.H. A continuous fluorometric assay for flavokinase. Properties of flavokinase from Peptostreptococcus elsdenii (1977), Biochim. Biophys. Acta, 482, 341-347.
[Merrill 1979] Merrill, A.H.; McCormick, D.B. Preparation and properties of immobilized flavokinase (1979), Biotechnol. Bioeng., 21, 1629-1638.
[Sobhanaditya 1981] Sobhanaditya, J.; Rao, N.A. Plant flavokinase. Affinity-chromatographic procedure for the purification of the enzyme from mung-bean (Phaseolus aureus) seeds and conformational changes on its interaction with orthophosphate (1981), Biochem. J., 197, 227-232.
[Kearny 1979] Kearny, E.B.; Goldenberg, J.; Lipsick, J.; Perl, M. Flavokinase and FAD synthetase from Bacillus subtilis specific for reduced flavins (1979), J. Biol. Chem., 254, 9551-9557.
[Manstein 1986] Manstein, D.J.; Pai, E.F. Purification and characterization of FAD synthetase from Brevibacterium ammoniagenes (1986), J. Biol. Chem., 261, 16169-16173.
[Rajeswari 1999] Rajeswari, S.R.; Jonnalagadda, V.S.; Jonnalagadda, S. Purification and characterization of flavokinase from Neurospora crassa (1999), Indian J. Biochem. Biophys., 36, 137-142.
[Bandyopadhyay 1997a] Bandyopadhyay, D.; Chatterjee, A.K.; Datta, A.G. Effect of cadmium, mercury and copper on partially purified hepatic flavokinase of rat (1997), Mol. Cell. Biochem., 167, 73-80.
[Cho 2000] Cho, K.W. Bioluminescent assay of bovine liver riboflavin kinase using a bacterial luciferase coupled reaction (2000), J. Microbiol., 38, 74-79.
[Solovieva 2003] Solovieva, I.M.; Tarasov, K.V.; Perumov, D.A. Main physicochemical features of monofunctional flavokinase from Bacillus subtilis (2003), Biochemistry, 68, 177-181.
[Bandyopadhyay 1997b] Bandyopadhyay, D.; Chatterjee, A.K.; Datta, A.G. Effect of cadmium on purified hepatic flavokinase: involvement of reactive -SH group(s) in the inactivation of flavokinase by cadmium (1997), Life Sci., 60, 1891-1903.
[Sandoval 2005] Sandoval, F.J.; Roje, S. An FMN hydrolase is fused to a riboflavin kinase homolog in plants (2005), J. Biol. Chem., 280, 38337-38345.
[Grill 2008] Grill, S.; Busenbender, S.; Pfeiffer, M.; Koehler, U.; Mack, M. The bifunctional flavokinase/flavin adenine dinucleotide synthetase from Streptomyces davawensis produces inactive flavin cofactors and is not involved in resistance to the antibiotic roseoflavin (2008), J. Bacteriol., 190, 1546-1553.
[Giancaspero 2009] Giancaspero, T.A.; Locato, V.; de Pinto, M.C.; De Gara, L.; Barile, M. The occurrence of riboflavin kinase and FAD synthetase ensures FAD synthesis in tobacco mitochondria and maintenance of cellular redox status (2009), FEBS J., 276, 219-231.
[Yazdanpanah 2009] Yazdanpanah, B.; Wiegmann, K.; Tchikov, V.; Krut, O.; Pongratz, C.; Schramm, M.; Kleinridders, A.; Wunderlich, T.; Kashkar, H.; Utermoehlen, O.; Bruening, J.C.; Schuetze, S.; Kroenke, M. Riboflavin kinase couples TNF receptor 1 to NADPH oxidase (2009), Nature, 460, 1159-1163.
[Serrano 2013] Serrano, A.; Frago, S.; Herguedas, B.; Martinez-Julvez, M.; Velazquez-Campoy, A.; Medina, M. Key residues at the riboflavin kinase catalytic site of the bifunctional riboflavin kinase/FMN adenylyltransferase from Corynebacterium ammoniagenes (2013), Cell Biochem. Biophys., 65, 57-68.
[Serrano 2012] Serrano, A.; Frago, S.; Velazquez-Campoy, A.; Medina, M. Role of key residues at the flavin mononucleotide (FMN):adenylyltransferase catalytic site of the bifunctional riboflavin kinase/flavin adenine dinucleotide (FAD) synthetase from Corynebacterium ammoniagenes (2012), Int. J. Mol. Sci., 13, 14492-14517.
[Park 2012] Park, K.J.; Lee, C.H.; Kim, A.; Jeong, K.J.; Kim, C.H.; Kim, Y.S. Death receptors 4 and 5 activate Nox1 NADPH oxidase through riboflavin kinase to induce reactive oxygen species-mediated apoptotic cell death (2012), J. Biol. Chem., 287, 3313-3325.
[Herguedas 2015] Herguedas, B.; Lans, I.; Sebastian, M.; Hermoso, J.A.; Martinez-Julvez, M.; Medina, M. Structural insights into the synthesis of FMN in prokaryotic organisms (2015), Acta Crystallogr. Sect. D, 71, 2526-2542.
[Huerta 2013] Huerta, C.; Grishin, N.V.; Zhang, H. The super mutant of yeast FMN adenylyltransferase enhances the enzyme turnover rate by attenuating product inhibition (2013), Biochemistry, 52, 3615-3617.
[Serrano 2015] Serrano, A.; Sebastian, M.; Arilla-Luna, S.; Baquedano, S.; Pallares, M.C.; Lostao, A.; Herguedas, B.; Velazquez-Campoy, A.; Martinez-Julvez, M.; Medina, M. Quaternary organization in a bifunctional prokaryotic FAD synthetase: Involvement of an arginine at its adenylyltransferase module on the riboflavin kinase activity (2015), Biochim. Biophys. Acta, 1854, 897-906.
[Anoz-Carbonell 2020] Anoz-Carbonell, E.; Rivero, M.; Polo, V.; Velazquez-Campoy, A.; Medina, M. Human riboflavin kinase species-specific traits in the biosynthesis of the FMN cofactor (2020), FASEB J., 34, 10871-10886 .
[Sebastian 2017] Sebastian, M.; Serrano, A.; Velazquez-Campoy, A.; Medina, M. Kinetics and thermodynamics of the protein-ligand interactions in the riboflavin kinase activity of the FAD synthetase from Corynebacterium ammoniagenes (2017), Sci. Rep., 7, 7281 .